Aralkylamine (cpd01299) in ModelSEED biochemistry

formula H3NR, charge 1, mass 108.0; SMILES *[NH3+]

Synonyms: Arylalkylamine; a primary amine; alkylamine cation; alkylaminium cation; alkylaminium(1+); an alkylamine; an arylalkylamine; an arylamine

KEGG C01890; ChEBI 142408, 17664, 50471

Formed in:
- H2O + N-Acetylaralkylamine <=> Acetate + Aralkylamine (rxn03232, EC 3.5.1.76)
- H2O + Phthalylamide <=> Phthalate + Aralkylamine (rxn49199)
- H2O + O2 + a secondary aliphatic amine <=> H2O2 + Aralkylamine + an_aldehyde (rxn49769)
- H2O + O2 + N-Alkylglycine <=> H2O2 + Glyoxalate + Aralkylamine (rxn50251)
Consumed in:
- Acetyl-CoA + Aralkylamine <=> CoA + H+ + N-Acetylaralkylamine (rxn49080)
- S-Adenosyl-L-methionine + Aralkylamine <=> S-Adenosyl-homocysteine + H+ + Methylated amine (rxn49527)
- 3-phosphoadenylylsulfate + Aralkylamine <=> Adenosine 3-5-bisphosphate + 2 H+ + Sulfamate (rxn49597)
- Aralkylamine + L-glutaminyl-[protein] <=> NH3 + N(5)-alkyl-L-glutaminyl-[protein] (rxn51789)